Data on one enzyme class from the literature (BRENDA)
Reaction: ATP + 2-furoate + CoA = AMP + diphosphate + 2-Furoyl-CoA
Substrates and products in Pseudomonas putida: ATP + 2-furoate + CoA -> AMP + diphosphate + 2-furoyl-CoA [Koenig 1989]
Metals and ions in Pseudomonas putida: Mg2+ (requirement) [Koenig 1989]
KM in Pseudomonas putida: 0.75 mM for 2-furoate [Koenig 1989]
Specific activity in Pseudomonas putida: 0.2 µmol/min/mg [Koenig 1989]
pH optimum in Pseudomonas putida: 8.5-9.5 (broad) [Koenig 1989]
Temperature optimum in Pseudomonas putida: 30 °C (assay at) [Koenig 1989]
Storage in Pseudomonas putida: -18°C [Koenig 1989]
Purification in Pseudomonas putida: strain F1, partial [Koenig 1989]

Substrates and products in Pseudomonas putida Fu1: ATP + 2-furoate + CoA -> AMP + diphosphate + 2-furoyl-CoA [Koenig 1989]

Enzyme: EC 6.2.1.31: 2-furoate-CoA ligase.
Class: Ligases > Forming carbon-sulfur bonds > Acid-thiol ligases
Synonyms: Synthetase, 2-furoyl coenzyme A
KEGG pathways: Microbial metabolism in diverse environments
MetaCyc pathways: 5-hydroxymethylfurfural degradation; furfural degradation
Protein in Pseudomonas putida: studied in [Koenig 1989]

References:
[Koenig 1989] Koenig, K.; Andreesen, J.R. Molybdenum involvement in aerobic degradation of 2-furoic acid by Pseudomonas putida Fu1 (1989), Appl. Environ. Microbiol., 55, 1829-1834.